Reaction: propanoyl-CoA (MNXM1364266) + CO2 (MNXM13) + a reduced ferredoxin [iron-sulfur] cluster (MNXM169) = 2-oxobutanoate (MNXM159) + an oxidized ferredoxin [iron-sulfur] cluster (MNXM178) + CoA (MNXM727276)
Not balanced or not checked.
Compounds:
- propanoyl-CoA (MNXM1364266; chebi:57392), C24H36N7O17P3S, charge -4, SMILES CCC(=O)SCCNC(=O)CCNC(=O)[C@H](O)C(C)(C)COP(=O)([O-])OP(=O)([O-])OC[C@H]1O[C@@H](N2C=NC3=C2N=CN=C3N)[C@H](O)[C@@H]1OP(=O)([O-])[O-]
- CO2 (MNXM13; chebi:16526), CO2, charge 0, SMILES O=C=O
- a reduced ferredoxin [iron-sulfur] cluster (MNXM169; metacycM:Reduced-ferredoxins), Fe2S2*8, charge 1, SMILES [*][*][Fe+2]1([*][*])[S-2][Fe+3]([*][*])([*][*])[S-2]1
- 2-oxobutanoate (MNXM159; chebi:16763), C4H5O3, charge -1, SMILES CCC(=O)C(=O)[O-]
- an oxidized ferredoxin [iron-sulfur] cluster (MNXM178; metacycM:Oxidized-ferredoxins), Fe2S2*8, charge 2, SMILES [*][*][Fe+3]1([*][*])[S-2][Fe+3]([*][*])([*][*])[S-2]1
- CoA (MNXM727276; chebi:57287), C21H32N7O16P3S, charge -4, SMILES CC(C)(COP(=O)([O-])OP(=O)([O-])OC[C@H]1O[C@@H](N2C=NC3=C2N=CN=C3N)[C@H](O)[C@@H]1OP(=O)([O-])[O-])[C@@H](O)C(=O)NCCC(=O)NCCS

The same reaction in each source database:
- BiGG: CO2 CO2 + H+ + Propanoyl-CoA + Reduced ferredoxin = 2-Oxobutanoate + Coenzyme A + Oxidized ferredoxin
- ModelSEED: CoA + 2-Oxobutyrate + Oxidizedferredoxin = CO2 + H+ + Propionyl-CoA + Reducedferredoxin

Names: 2-oxobutanoate:ferredoxin 2-oxidoreductase (CoA-propionylating); pyruvate synthase
EC numbers: 1.2.7.1 (pyruvate synthase); 1.2.7.2 (Deleted entry)
Source identifiers: BiGG OBFOX, ModelSEED rxn05940
MetaNetX MNXR189515
